PTH1R (parathyroid hormone 1 receptor)
Signalling relations curated in SPIKE. Organism: Homo sapiens.

Member of: SECRETIN receptors (family)
Interacts with: PTHLH (IP) [PMID 16189514]; ARRB1 (IP) [PMID 16189514]; YWHAH [PMID 12595070]; CALM3 [PMID 15670850]